Sibiricoside A
KEGG compound C17536

[Properties]
  Formula: C57H94O28
  Exact mass: 1226.5932
  Mol weight: 1227.34

[Classification]
  Glycosides > O-glycosides > Saponins > Steroid

[Cross-references]
  PubChem: 96023881
  ChEBI: 81168
  J-GLOBAL: J1.650.184K
